Kinase: AKT2 (AKT serine/threonine kinase 2)
Species: Homo sapiens
Database: PhosphoSitePlus kinase-substrate dataset
Notation: residue and position, then seven residues on each side, with modifiable residues in lower case

Substrates (41):
- ADAR (adenosine deaminase RNA specific): T1033 RLGERLRtMSCSDKI in A_deamin (in vivo)
- ADARB1 (adenosine deaminase RNA specific B1): T553 LQGERLLtMSCSDKI in A_deamin (in vivo)
- ANKRD2 (ankyrin repeat domain 2): S99 QERVRKTsLDLRREI (in vivo and in vitro)
- ATP7A (ATPase copper transporting alpha): S1424 SYELPARsQIGQKsP (in vivo and in vitro); S1466 ysRAsINsLLsDkRs (in vivo and in vitro); S1463 IVNysRAsINsLLsD (in vivo and in vitro)
- BMI1 (BMI1 proto-oncogene, polycomb ring finger): S316 ANRPRKssVNGSSAT (in vivo and in vitro)
- C2CD5 (C2 calcium dependent domain containing 5): S197 EARQRLIsLMsGELQ (in vivo and in vitro)
- CBY1 (chibby 1, beta catenin antagonist): S20 TPPRKsAsLSNLHsL in Chibby (in vitro)
- CHUK (component of inhibitor of nuclear factor kappa B kinase complex): T23 EMRERLGtGGFGNVC in Pkinase (in vivo and in vitro)
- CTNNB1 (catenin beta 1): S552 QDtQRRtsMGGtQQQ (in vivo and in vitro)
- CYCS (cytochrome c, somatic): Y47 ktGQAPGysytAANk in Cytochrom_C (in vitro)
- EDC3 (enhancer of mRNA decapping 3): S161 sFRRRHNsWssssRH in Edc3_linker (in vitro)
- EGFR (epidermal growth factor receptor): S229 rCrGKSPsDCCHNQC in Furin-like (in vivo)
- EPRS1 (glutamyl-prolyl-tRNA synthetase 1): S999 NQGGGLsssGAGEGQ (in vivo)
- ESR1 (estrogen receptor 1): S167 GGRERLAsTNDkGSM in Oest_recep (in vivo)
- EZR (ezrin): T567 QGRDkyKtLRQIRQG in ERM_C (in vivo and in vitro)
- FLNC (filamin C): S2233 LGRERLGsFGsItRQ in Filamin (in vitro)
- FSCN1 (fascin actin-bundling protein 1): T403 GCRkVTGtLDANRSS in Fascin (in vivo and in vitro)
- GAPDH (glyceraldehyde-3-phosphate dehydrogenase): T237 GMAFrVPtANVsVVD in Gp_dh_C (in vivo)
- GATA6 (GATA binding protein 6): S290 KPQKRVPsSRRLGLS (in vivo and in vitro)
- H3C1 (H3 clustered histone 1): S10 tkQtArkstGGkAPr in Histone (in vitro); S28 ATkAArksAPATGGV in Histone (in vitro); T45 PHryrPGtVALrEIR in Histone (in vivo and in vitro)
- HSF1 (heat shock transcription factor 1): S230 PkYSRQFsLEHVHGS (in vivo and in vitro); S326 ssVDtLLsPTALIDs in Vert_HS_TF (in vitro)
- HTRA2 (HtrA serine peptidase 2): S212 RVRVRLLsGDTYEAV in Trypsin_2; Peptidase_M50 (in vivo and in vitro)
- IRF3 (interferon regulatory factor 3): T180 sPsLDNPtPFPNLGP (in vivo); S175 PQPLRsPsLDNPtPF (in vivo); S14 RILPWLVsQLDLGQL in IRF (in vivo); T207 EEWEFEVtAFYRGRQ in IRF-3 (in vivo)
- IRS2 (insulin receptor substrate 2): S365 sCRVRtAsEGDGGAA (in vitro); S1149 GGRRRHssEtFSsTt (in vitro); S306 EFRPRsksQssGssA (in vivo and in vitro); S577 GLRKRtysLttPARQ (in vivo and in vitro)
- KHSRP (KH-type splicing regulatory protein): S193 GLPERsVsLtGAPEs in KH_1 (in vitro)
- LMNA (lamin A/C): S390 EEErLRLsPsPtsQR (in vivo and in vitro); S404 RsRGRAssHssQtQG (in vitro)
- MAP3K5 (mitogen-activated protein kinase kinase kinase 5): S83 ATRGRGssVGGGSrR (in vivo and in vitro)
- MAT1A (methionine adenosyltransferase 1A): T202 VIPVRIHtIVISVQH in S-AdoMet_synt_M (in vivo); S180 LPWLRPDsKTQVTVQ in S-AdoMet_synt_M (in vivo)
- NF2 (NF2, moesin-ezrin-radixin like (MERLIN) tumor suppressor): S10 GAIASRMsFSsLkRK (in vitro)
- PDK1 (pyruvate dehydrogenase kinase 1): T346 APRPRVEtsRAVPLA in HATPase_c (in vivo and in vitro)
- PHB2 (prohibitin 2): S91 RARPRkIssPTGSkD in Band_7 (in vitro); S176 TERAKDFsLILDDVA in Band_7 (in vitro)
- PIP5K1C (phosphatidylinositol-4-phosphate 5-kinase type 1 gamma): S555 RYRRRtQssGQDGRP (in vitro)
- PKP1 (plakophilin 1): S63 ssQsstLsHsNRGsM (in vivo and in vitro); T179 LGsKGQKttQNRysF (in vivo and in vitro); S191 ysFystCsGQKAIKK (in vivo and in vitro); T180 GsKGQKttQNRysFy (in vivo and in vitro); S127 ysQMENWsRHYPRGS (in vivo and in vitro); S118 EPDNRRFssysQMEN (in vivo and in vitro); S65 QsstLsHsNRGsMyD (in vivo and in vitro); T171 RGtLRKGtLGsKGQK (in vivo and in vitro); T82 ADNyNyGttsRssYy (in vivo and in vitro); T61 sKssQsstLsHsNRG (in vivo and in vitro); S69 LsHsNRGsMyDGLAD (in vivo and in vitro); S174 LRKGtLGsKGQKttQ (in vivo and in vitro); S54 MTVKRQKsKssQsst (in vivo and in vitro); S185 KttQNRysFystCsG (in vivo and in vitro); S57 KRQKsKssQsstLsH (in vivo and in vitro); T166 LyCDPRGtLRKGtLG (in vivo and in vitro); T189 NRysFystCsGQKAI (in vivo and in vitro); S188 QNRysFystCsGQKA (in vivo and in vitro); S84 NyNyGttsRssYySK (in vivo and in vitro); S60 KsKssQsstLsHsNR (in vivo and in vitro); S121 NRRFssysQMENWsR (in vivo and in vitro); S59 QKsKssQsstLsHsN (in vivo and in vitro); S119 PDNRRFssysQMENW (in vivo and in vitro); S56 VKRQKsKssQsstLs (in vivo and in vitro)
- PPIF (peptidylprolyl isomerase F): S31 LPAARACsKGsGDPS (in vivo and in vitro)
- RACGAP1 (Rac GTPase activating protein 1): T249 WTRSRRktGtLQPWN (in vitro)
- RPS6KA3 (ribosomal protein S6 kinase A3): T115 KVRDRVRtKMERDIL (in vivo)
- SGTA (small glutamine rich tetratricopeptide repeat co-chaperone alpha): S305 QIRsRtPsAsNDDQQ (in vivo, mouse kinase)
- SH3RF1 (SH3 domain containing ring finger 1): S304 KNTKKRHsFtsLtMA (in vitro)
- UPF1 (UPF1 RNA helicase and ATPase): T151 FCNGRGNtSGSHIVN in UPF1_Zn_bind (in vitro)
- WIPF1 (WAS/WASL interacting protein family member 1): T398 TSRALPAtPQLPSrS (in vivo and in vitro); S154 PGrFPVPsPGHRSGP (in vivo)
- XIAP (X-linked inhibitor of apoptosis): S87 VGRHRKVsPNCRFIN in BIR (in vivo and in vitro)
